camalexin biosynthesis

Organisms with evidence: Arabidopsis thaliana
Source: PlantCyc 17.0

Identifier: CAMALEXIN-SYN
Pathway class: Indole Phytoalexin Biosynthesis
Expected taxonomic range: Brassicales
References: PMID 15148388, 9046593, 16766671, 17073786, 17573535, 19567707, 19567706

Summary:
Camalexin is the main phytoalexin in Arabidopsis. It is involved in plant defense and has cancer-preventive property. The accumulation of camalexin in Arabidopsis is induced by a variety of microorganisms including bacteria, fungi and oomycetes. Camalexin was previously proposed to be derived from indole-3-carboxaldehyde, independent of tryptophan. Recently, genetic evidence showed that camalexin is directly derived from tryptophan via indole-3-acetaldoxime, a branch point metabolite that also leads to the biosynthesis of secondary metabolites glucosinolates (glucosinolate biosynthesis from tryptophan) and the plant hormone IAA (IAA biosynthesis I). Double-mutants of CYP79B2 and CYP79B3 were devoid of camalexin [PMID 15148388]. Indole-3-acetaldoxime is consequently converted to indole-3-acetonitrile (IAN) by CYP71A13 [PMID 17573535]. In vivo feeding experiments suggested that the thiazole ring of camalexin is derived from cysteine [PMID 9046593]. The exact steps of the thiazole ring formation remained elusive until recently. In a metabolomics study, the IAN conjugate Cys(IAN) was found to be an intermediate of camalexin biosynthesis. The formation of Cys(IAN) possibly proceeds via intermediates γGluCYs(IAN)Gly and γGluCYs(IAN). Accumulation of these three compounds was detected in CYP71B15 mutants in an in vivo feeding experiment [PMID 19567707]. CYP71B15 was previously shown to catalyze the last step of camalexin biosynthesis, converting dihydrocamalexin (DHCA) to camalexin. CYP71B15 is a novel plant enzyme in that it is the only known cytochrome P450 in plants results in simultaneous decarboxylation and introduction of a C-C double bond [PMID 16766671]. More interestingly, CYP71B15 is recently found a multifunctional enzyme that also catalyzes the NADPH-dependent conversions of Cys(IAN) to DHCA [PMID 19567706]. During the conversion of one molecule Cys(IAN) to DHCA, one molecule of cyanide is released. In planta accumulation of cyanide may shut down the CYP P450 catalyzed camalexin biosynthesis process and thus cyanide is possibly detoxified via the cyanide detoxification pathway (cyanide detoxification). The biosynthetic pathway is coordinately induced, strictly localized to the site of pathogen infection [PMID 17073786].

Reactions in order:
1. L-tryptophan + dioxygen + a reduced [NADPH-hemoprotein reductase] => N2-hydroxy-L-tryptophan + an oxidized [NADPH-hemoprotein reductase] + H2O + H+
   enzyme: L-tryptophan N-monooxygenase [Arabidopsis thaliana], encoded by AT4G39950; located in chloroplast; evidence: PMID 15148388, 10681464, 10922360, 12464638. Note: CYP79B2 and CYP79B3 are involved in both glucosinolate biosynthesis and auxin biosynthesis. Single mutants have significantly reduced indolic glucosinolates, whereas double mutants have un-detectable indolic glucosinolates and decreased level of IAA. Recently, it was shown that double mutants were also devoid of camalexin, suggesting CYP79B2 and CYP79B3 are also involved in camalexin biosynthesis. Labeling experiments with indole-3-acetaldoxime confirmed that this intermediate is incorporated into camalexin. The induction of CYP79B2 but not CYP79B3 transcripts is closely correlated with camalexin biosynthesis, suggesting CYP79B2 plays an important role in camalexin biosynthesis.
   enzyme: L-tryptophan N-monooxygenase [Arabidopsis thaliana], encoded by AT2G22330; evidence: PMID 15148388, 12464638, 10681464. Note: CYP79B3 and CYP79B2 are involved in both glucosinolate biosynthesis and auxin biosynthesis. Single mutants have significantly reduced indolic glucosinolates, whereas double mutants have un-detectable indolic glucosinolates and reduced IAA. Recently, it was shown that double mutants were also devoid of camalexin, suggesting CYP79B2 and CYP79B3 are also involved in camalexin biosynthesis. Labeling experiments with indole-3-acetaldoxime confirmed that this intermediate is incorporated into camalexin. The induction of CYP79B2 but not CYP79B3 transcripts is closely correlated with camalexin biosynthesis, suggesting CYP79B2 plays an important role in camalexin biosynthesis.
2. N2-hydroxy-L-tryptophan + dioxygen + a reduced [NADPH-hemoprotein reductase] => N2,N2-dihydroxy-L-tryptophan + an oxidized [NADPH-hemoprotein reductase] + H2O
   enzyme: N-hydroxy-L-tryptophan monooxygenase [Arabidopsis thaliana], encoded by AT4G39950; located in chloroplast; evidence: PMID 15148388, 10681464, 10922360, 12464638. Note: CYP79B2 and CYP79B3 are involved in both glucosinolate biosynthesis and auxin biosynthesis. Single mutants have significantly reduced indolic glucosinolates, whereas double mutants have un-detectable indolic glucosinolates and decreased level of IAA. Recently, it was shown that double mutants were also devoid of camalexin, suggesting CYP79B2 and CYP79B3 are also involved in camalexin biosynthesis. Labeling experiments with indole-3-acetaldoxime confirmed that this intermediate is incorporated into camalexin. The induction of CYP79B2 but not CYP79B3 transcripts is closely correlated with camalexin biosynthesis, suggesting CYP79B2 plays an important role in camalexin biosynthesis.
   enzyme: N-hydroxy-L-tryptophan monooxygenase [Arabidopsis thaliana], encoded by AT2G22330; evidence: PMID 15148388, 12464638, 10681464. Note: CYP79B3 and CYP79B2 are involved in both glucosinolate biosynthesis and auxin biosynthesis. Single mutants have significantly reduced indolic glucosinolates, whereas double mutants have un-detectable indolic glucosinolates and reduced IAA. Recently, it was shown that double mutants were also devoid of camalexin, suggesting CYP79B2 and CYP79B3 are also involved in camalexin biosynthesis. Labeling experiments with indole-3-acetaldoxime confirmed that this intermediate is incorporated into camalexin. The induction of CYP79B2 but not CYP79B3 transcripts is closely correlated with camalexin biosynthesis, suggesting CYP79B2 plays an important role in camalexin biosynthesis.
3. H+ + N2,N2-dihydroxy-L-tryptophan => (E)-(indol-3-yl)acetaldehyde oxime + CO2 + H2O (spontaneous)
   enzyme: N,N-dihydroxy-L-tryptophan decarboxylase [Arabidopsis thaliana], encoded by AT4G39950; located in chloroplast; evidence: PMID 15148388, 10681464, 10922360, 12464638. Note: CYP79B2 and CYP79B3 are involved in both glucosinolate biosynthesis and auxin biosynthesis. Single mutants have significantly reduced indolic glucosinolates, whereas double mutants have un-detectable indolic glucosinolates and decreased level of IAA. Recently, it was shown that double mutants were also devoid of camalexin, suggesting CYP79B2 and CYP79B3 are also involved in camalexin biosynthesis. Labeling experiments with indole-3-acetaldoxime confirmed that this intermediate is incorporated into camalexin. The induction of CYP79B2 but not CYP79B3 transcripts is closely correlated with camalexin biosynthesis, suggesting CYP79B2 plays an important role in camalexin biosynthesis.
   enzyme: N,N-dihydroxy-L-tryptophan decarboxylase [Arabidopsis thaliana], encoded by AT2G22330; evidence: PMID 15148388, 12464638, 10681464. Note: CYP79B3 and CYP79B2 are involved in both glucosinolate biosynthesis and auxin biosynthesis. Single mutants have significantly reduced indolic glucosinolates, whereas double mutants have un-detectable indolic glucosinolates and reduced IAA. Recently, it was shown that double mutants were also devoid of camalexin, suggesting CYP79B2 and CYP79B3 are also involved in camalexin biosynthesis. Labeling experiments with indole-3-acetaldoxime confirmed that this intermediate is incorporated into camalexin. The induction of CYP79B2 but not CYP79B3 transcripts is closely correlated with camalexin biosynthesis, suggesting CYP79B2 plays an important role in camalexin biosynthesis.
4. (E)-(indol-3-yl)acetaldehyde oxime <=> (Z)-indol-3-ylacetaldoxime
   no enzyme is linked to this step in the database
5. (Z)-indol-3-ylacetaldoxime => (indol-3-yl)acetonitrile + H2O
   no enzyme is linked to this step in the database
6. (indol-3-yl)acetonitrile + dioxygen + a reduced [NADPH-hemoprotein reductase] => 2-hydroxy-2-(1H-indol-3-yl)acetonitrile + H2O + an oxidized [NADPH-hemoprotein reductase]
   no enzyme is linked to this step in the database
7. 2-hydroxy-2-(1H-indol-3-yl)acetonitrile => dehydro(indole-3-yl)acetonitrile + H2O
   no enzyme is linked to this step in the database
8. dehydro(indole-3-yl)acetonitrile + glutathione => (glutathion-S-yl)(1H-indol-3-yl)acetonitrile (EC 2.5.1.18)
   no enzyme is linked to this step in the database
9. (glutathion-S-yl)(1H-indol-3-yl)acetonitrile + H2O => (L-cysteinylglycin-S-yl)(1H-indol-3-yl)acetonitrile + L-glutamate (EC 3.4.19.16)
   no enzyme is linked to this step in the database
10. (L-cysteinylglycin-S-yl)(1H-indol-3-yl)acetonitrile + H2O => 2-(cystein-S-yl)-2-(1H-indol-3-yl)-acetonitrile + glycine (EC 3.4.13.23)
   no enzyme is linked to this step in the database
11. 2-(cystein-S-yl)-2-(1H-indol-3-yl)-acetonitrile + dioxygen + a reduced [NADPH-hemoprotein reductase] => (R)-dihydrocamalexate + hydrogen cyanide + H2O + an oxidized [NADPH-hemoprotein reductase] + H+
   enzyme: dihydrocamalexate synthase [Arabidopsis thaliana], encoded by CYP71B15 (AT3G26830); evidence: PMID 19567706, 16766671. Note: CYP71B15 catalyzes the final step in camalexin biosynthesis. Its expression is induced locally upon infection by camalexin-inducing pathogens. CYP71B15 is a novel plant enzyme in that it is the only known cytochrome P450 in plants results in simultaneous decarboxylation and introduction of a C-C double bond.
12. (R)-dihydrocamalexate + a reduced [NADPH-hemoprotein reductase] + dioxygen + H+ => camalexin + CO2 + H2O + an oxidized [NADPH-hemoprotein reductase]
   enzyme: dihydrocamalexic acid decarboxylase [Arabidopsis thaliana], encoded by CYP71B15 (AT3G26830); evidence: PMID 19567706, 16766671. Note: CYP71B15 catalyzes the final step in camalexin biosynthesis. Its expression is induced locally upon infection by camalexin-inducing pathogens. CYP71B15 is a novel plant enzyme in that it is the only known cytochrome P450 in plants results in simultaneous decarboxylation and introduction of a C-C double bond.

Genes (3): AT4G39950, AT2G22330, CYP71B15
